MNXR114084: kanamycin-A:carbamoyl-phosphate ligase (AMP,phosphate-forming)

Reaction: diphosphate (MNXM11) + 6''-O-carbamoylkanamycin A (MNXM145744) + H(+) (MNXM1) + AMP (MNXM728294) + phosphate (MNXM9) = carbamoyl phosphate (MNXM138) + ATP (MNXM3) + kanamycin A (MNXM5195) + H2O (WATER)
Mass and charge balanced.
EC numbers: 6.1.2.2 (nebramycin 5' synthase)

The same reaction in each source database:
- KEGG R10768 (kanamycin-A:carbamoyl-phosphate ligase (AMP,phosphate-forming)): Kanamycin A + Carbamoyl phosphate + ATP + H2O <=> 6''-O-Carbamoylkanamycin A + AMP + Diphosphate + Orthophosphate
- MetaCyc RXN-15285: carbamoyl phosphate + kanamycin A + ATP + H2O => 6''-O-carbamoylkanamycin A + AMP + diphosphate + phosphate + H+
- Rhea 42100: kanamycin A + carbamoyl phosphate + ATP + H2O = 6''-O-carbamoylkanamycin A + AMP + phosphate + diphosphate + H(+)
- ModelSEED rxn42208: H2O + ATP + Carbamoylphosphate + Kanamycin A = Phosphate + PPi + AMP + 2 H+ + 6''-O-Carbamoylkanamycin A
